Target: UBP1
Organism: Homo sapiens
Identifier: Q9NZI7
Protein name: Upstream-binding protein 1

Regulation collected from pathway and interaction resources:
- AR (Androgen receptor) regulates transcription of UBP1 [HTRIdb; PMID 20610535]
- Transcription factors without a cited paper, each regulates transcription of UBP1: E2F1, FOS [PAZAR, RegNetwork, TRED, DoRothEA confidence A]

Intercellular roles and location: intracellular